Various mechanisms that have been reported to regulate epithelial–mesenchymal transition (EMT) in SACC patients
Unraveling the Role of Epithelial–Mesenchymal Transition in Adenoid Cystic Carcinoma of the Salivary Glands: A Comprehensive Review. Cosima C. Hoch, et al. Cancers (Basel). 2023 Jun;15(11). PMC10252036, F2

Schematic representation of various mechanisms that have been reported to regulate epithelial–mesenchymal transition (EMT) in SACC patients. Five distinct regulatory mechanisms have been identified, including hypoxia, the activation of growth factors and developmental pathways (such as the transforming growth factor ß (TGF-ß) and Wnt signaling pathway), interaction between cancer-associated fibroblasts and adjacent tumor cells, and genomic or epigenomic alterations (such as MYB-NFIB fusion, p53 mutation, and microRNA (miR) expression). These factors play a significant role in the modulation of the epithelial–mesenchymal spectrum. VEGF: vascular endothelial growth factor; EGF: epidermal growth factor; FGF: fibroblast growth factor; PDGF: platelet-derived growth factor; HGF: hepatocyte growth factor; RTK: receptor tyrosine kinase; mTOR: mammalian target of rapamycin; GSK3β: glycogen synthase kinase-3 beta; CK1a: casein kinase 1a; APC: adenomatous polyposis coli; LEF: lymphoid enhancer-binding factor; TCF: T cell factors; HIF1α: hypoxia-inducible factor 1-alpha. (Figure created using BioRender, Toronto, ON, Canada)

Candidate Homo sapiens genes, from OCR of the figure and alias matching: EGF, HGF, HIF1A, MTOR, CDH2, FN1, VIM, CDH1, MYB, CTNNB1, GSK3B, APC, NFIB
